MNXR137473: Butyryl-CoA-hydratase

Reaction: Butyrate-Coa (MNXM10839) + NAD(+) (MNXM8) = NADH (MNXM10) + (2E)-butenoyl-CoA (MNXM1363936)
Not balanced or not checked.

The same reaction in each source database:
- ModelSEED rxn13429 (Butyryl-CoA-hydratase; BUTCOAH): NAD + Butyrate-Coa = NADH + 2 H+ + Crotonyl-CoA
